Reaction catalysed:
- 7,8-dihydroneopterin 3'-triphosphate = 7,8-dihydromonapterin 3'-triphosphate
Rhea reactions: 7,8-dihydroneopterin 3'-triphosphate = 7,8-dihydromonapterin 3'-triphosphate (RHEA:28346)

Swiss-Prot proteins (5 in 5 organisms):
- Escherichia coli (strain K12): folX (P0AC19)
- Escherichia coli O157:H7: folX (P0AC21)
- Escherichia coli O6:H1 (strain CFT073 / ATCC 700928 / UPEC): folX (P0AC20)
- Pseudomonas aeruginosa (strain ATCC 15692 / DSM 22644 / CIP 104116 / JCM 14847 / LMG 12228 / 1C / PRS 101 / PAO1): folX (Q9HYG7)
- Shigella flexneri: folX (P0AC22)

This is EC 5.1.99.7, dihydroneopterin triphosphate 2'-epimerase.
Other names: D-erythro-7,8-dihydroneopterin triphosphate epimerase
Class: Isomerases (EC 5.-.-.-) > Racemases and epimerases (EC 5.1.-.-) > Acting on other compounds (EC 5.1.99.-)
Comments:
- The enzyme, found in gammaproteobacteria, has almost no activity with 7,8-dihydroneopterin.
